Pathway figure: Lysosome‐dependent degradation of major histocompatibility complex (MHC)‐I across cancer types as a mechanism of immune evasion
Paper: Decoding MHC loss: Molecular mechanisms and implications for immune resistance in cancer. Pei Lin, et al. Clin Transl Med. 2025 Jul;15(7). PMC12268796, F4
Text mining of the figure suggests these Homo sapiens genes: RIPK2, ITGB4, BNIP3, NBR1, IRGQ, CEMIP, GABARAPL2, CXCL1, LINC01232, E2F2

Caption: Lysosome‐dependent degradation of major histocompatibility complex (MHC)‐I across cancer types as a mechanism of immune evasion. (A) In pancreatic ductal adenocarcinoma (PDAC), MHC‐I surface levels are reduced due to enhanced internalization and trafficking into the lysosomal degradation pathway. This process is promoted by RIPK2, which interacts with NBR1, integrin β4 and BNIP3. The endocytosed MHC‐I is subsequently targeted to lysosomes, reducing antigen presentation and facilitating tumour immune escape. (B) In hepatocellular carcinoma (HCC), IRGQ activates the autophagy machinery by inducing LC3B and GABARAPL2. These autophagy‐related proteins assist in recruiting MHC‐I into autophagosomes, which later fuse with lysosomes to degrade MHC‐I, thereby impairing CD8⁺ T cell recognition. (C) In colorectal cancer (CRC), CEMIP enhances clathrin‐dependent endocytosis of MHC‐I, directing it toward lysosomal degradation. Additionally, CXCL1 promotes intracellular trafficking that further accelerates MHC‐I loss from the plasma membrane, weakening immune surveillance. (D) In glioma, the long non‐coding RNA LINC01232 is upregulated and increases the expression of the transcription factor E2F2. E2F2 enhances NBR1 expression, which binds to MHC‐I and mediates its ubiquitination and degradation through the autophagy–lysosome system. The lower panel illustrates the common degradation pathway: after internalization, MHC‐I is sorted into early endosomes and MVBs, or directly sequestered into autophagosomes. These vesicles fuse with lysosomes, where MHC‐I is ultimately degraded, leading to impaired antigen presentation and reduced antitumour immunity. The images in the figures were created using BioRender (https://www.biorender.com/)
